Ligand: Aldosterone
Organism: Mus musculus

Receptors in cell-cell communication lists:
- Nr3c2 (Mineralocorticoid receptor): listed by MEBOCOST; metabolite nuclear receptor